Pathway: polypeptide chain elongation
Organism: Campylobacter jejuni subsp. jejuni serotype O:2 (strain ATCC 700819 / NCTC 11168)

Class: Protein biosynthesis

Member: Elongation factor P, gene efp (Cj0551), UniProt Q9PHW3
  Location: Cytoplasm
  Function: Involved in peptide bond synthesis. Stimulates efficient translation and peptide-bond synthesis on native or reconstituted 70S ribosomes in vitro. Probably functions indirectly by altering the affinity of the ribosome for aminoacyl-tRNA, thus increasing their reactivity as acceptors for peptidyl transferase.
  Evidence for the pathway: by sequence model
